phosphoryl chloride
Canis lupus familiaris, Comparative Toxicogenomics Database, MeSH C013196

Phosphoryl chloride results in decreased activity of protein:
- BCHE (PMID 12641435)
